KAT5
Organism: Homo sapiens
Modification: acetylation
Protein name: Histone acetyltransferase KAT5

Substrates and sites (the sources may list a subunit or partner of the modifying enzyme):
1. AR: Lys99 [HPRD; PMID 11994312]; Lys101 [HPRD; PMID 11994312]; Lys102 [HPRD; PMID 11994312]; Lys631 [HPRD; PMID 11994312]; Lys633 [HPRD; PMID 11994312]; Lys634 [HPRD; PMID 11994312]
2. ATM: Lys3016 [SIGNOR; PMID 30944854]
3. CHKA: Lys247 [SIGNOR; PMID 34929314]
4. H4C14: Lys21 [SIGNOR; PMID 12776177]
5. NOTCH1: Lys2029 [SIGNOR; PMID 17636029]; Lys2049 [SIGNOR; PMID 17636029]; Lys2054 [SIGNOR; PMID 17636029]; Lys2078 [SIGNOR; PMID 17636029]
6. SRSF2: Lys52 [SIGNOR; PMID 21157427]